One subsystem of Published model iRS1597, a genome-scale metabolic model of Arabidopsis thaliana: 7 reactions and 8 genes.
The model file names no subsystems; reactions are grouped by the subsystem or pathway that their identifiers have in BiGG, VMH, KEGG or MetaCyc, so a group may be only a fragment of its pathway.

1. 5,6,7,8-Tetrahydrofolate:NADP+ oxidoreductase
   NADPH + H+ + Dihydrofolate <=> NADP+ + Tetrahydrofolate  (cytoplasm)
   Genes: THY-1 [AT2G16370]

2. Formate:tetrahydrofolate ligase (ADP-forming)
   ADP + Orthophosphate + H+ + 10-Formyltetrahydrofolate <=> ATP + Formate + Tetrahydrofolate  (cytoplasm)
   Genes: THFS [AT1G50480]

3. 5,10-methylenetetrahydrofolate:NADP+ oxidoreductase
   NADPH + 5,10-Methenyltetrahydrofolate <=> NADP+ + 5,10-Methylenetetrahydrofolate  (cytoplasm)
   Genes: AT3G12290

4. 5-methyltetrahydrofolate:NADP+ oxidoreductase
   NADPH + H+ + 5,10-Methylenetetrahydrofolate => NADP+ + 5-Methyltetrahydrofolate  (cytoplasm)
   Genes: MTHFR2 [AT2G44160] and MTHFR1 [AT3G59970]

5. S-Aminomethyldihydrolipoylprotein:(6S)-tetrahydrofolate
   H2O + 5,10-Methenyltetrahydrofolate => H+ + 5-Formyltetrahydrofolate  (cytoplasm)
   Genes: AT1G11860

6. 5-Formyltetrahydrofolate cyclo-ligase (ADP-forming)
   ADP + Orthophosphate + H+ + 5,10-Methenyltetrahydrofolate => ATP + 5-Formyltetrahydrofolate  (cytoplasm)
   Genes: COG0212 [AT1G76730]

7. 10-Formyltetrahydrofolate:L-methionyl-tRNA N-formyltransferase
   10-Formyltetrahydrofolate + L-Methionyl-tRNA => H+ + Tetrahydrofolate + N-Formylmethionyl-tRNA  (cytoplasm)
   Genes: pde194 [AT1G66520]

Subsystem: One carbon pool by folate